Curated chemical-gene interactions, Comparative Toxicogenomics Database
Organism: Homo sapiens

The compound results in increased mutagenesis of gene:
- KRAS (PMID 14520703)

Compound: Coloring Agents (MeSH D004396)
